Candidate Homo sapiens genes, from OCR of the figure and alias matching: RB1, CCND1, CDK4

Caption: Schematic of cell cycle, and the influence of calcium in G1/S transitioning via the MAPK pathway. Note that Ras, a protein under control of cytosolic calcium levels, also regulates the G0/G1 transition, and is important throughout G1 phase
Paper: A temporal examination of calcium signaling in cancer- from tumorigenesis, to immune evasion, and metastasis. MengMeng Xu, et al. Cell Biosci. 2018;8:25. PMC5883416, F2
Pathway figure: Calcium in cell cycle G1/S transitioning via the MAPK pathway
